# all-trans-retinyl ester acylhydrolase, 13-cis retinol forming
KEGG reaction R09826

Equation:
Retinyl ester + H2O <=> 13-cis-Retinol + Fatty acid

Compounds:
- H2O (C00001, H2O)
- Fatty acid (C00162, CHO2R)
- Retinyl ester (C02075, C21H29O2R)
- 13-cis-Retinol (C19962)

Substrate-product pairs:
- Fatty acid / Retinyl ester (RC00020)
- Retinyl ester / 13-cis-Retinol (RC02665)

Enzymes:
- all-trans-retinyl ester 13-cis isomerohydrolase (EC 3.1.1.90)

Cross-references:
- RHEA: 31782
